Phospholipid metabolism in Campylobacter jejuni subsp. jejuni serotype O:6 (strain 81116 / NCTC 11828)

Class: Lipid metabolism

Member: Phosphate acyltransferase, gene plsX (C8J_0306), UniProt A8FKB8, EC 2.3.1.274
  a fatty acyl-[ACP] + phosphate = an acyl phosphate + holo-[ACP] [RHEA:42292]
  Location: Cytoplasm
  Function: Catalyzes the reversible formation of acyl-phosphate (acyl-PO(4)) from acyl-[acyl-carrier-protein] (acyl-ACP). This enzyme utilizes acyl-ACP as fatty acyl donor, but not acyl-CoA.
  Evidence for the pathway: by sequence model
Member: Glycerol-3-phosphate acyltransferase, gene plsY (C8J_0334), UniProt A8FKE6, EC 2.3.1.275
  an acyl phosphate + sn-glycerol 3-phosphate = a 1-acyl-sn-glycero-3-phosphate + phosphate [RHEA:34075]
  Location: Cell inner membrane; Multi-pass membrane protein
  Evidence for the pathway: by sequence model
